RDX
Type: protein
Organism: Homo sapiens
Identifier: P35241
Protein name: Radixin

Curated causal relations that act on it:
VPS11 (Vacuolar protein sorting-associated protein 11 homolog) up-regulates the activity of RDX by binding.
  Evidence (PMID 21148287; Homo sapiens, HeLa cell): Vps11 was found to interact with radixin. ERM proteins and the HOPS complex are required for the transition from early to late endosomes. We report that an interaction between subunits of the HOPS complex and the ERM (ezrin, radixin, moesin) proteins is required for the delivery of EGF receptor (EGFR) to lysosomes. Inhibiting either ERM proteins or the HOPS complex leads to the accumulation of the EGFR into early endosomes, delaying its degradation.

LRRK2 (Leucine-rich repeat serine/threonine-protein kinase 2) up-regulates the activity of RDX by phosphorylation.
  Evidence (PMID 17447891; Homo sapiens): LRRK2 also phosphorylated ezrin and radixin, which are related to moesin, at the residue equivalent to Thr558, as well as a peptide (LRRKtide: RLGRDKYKTLRQIRQ) encompassing Thr558.

RHOA (Transforming protein RhoA) up-regulates the activity of RDX by phosphorylation at Thr564 (AGRDKYKtLRQIRQG).
  Evidence (PMID 35267019; Homo sapiens, blood platelet): Rev-erbα interacted with OPHN-1, promoted RhoA activity and phosphorylation of ERM. etection of phosphorylated ezrin (Thr567)/radixin (Thr564)/moesin (Thr558)(p-ERM) in Rev-erbαfl/flCre− and Rev-erbαfl/flPF4Cre+ platelets using phospho-specific antibodies.

ROCK1 (Rho-associated protein kinase 1) up-regulates the activity of RDX by phosphorylation at Thr564 (AGRDKYKtLRQIRQG).
  Evidence (PMID 9456324; Mus musculus, 3T3-Swiss albino cell): A peak of the phosphopeptide, in which only T573 was phosphorylated, was not detected. Quantitative analyses revealed that _100% of T564, but at most _40% of T573, was phosphorylated when C-rad was incubated with Rho-Kc for 1 h. Then we concluded that the major and primary phosphorylation site of radixin by Rho-kinase was T564 and referred to the Rho-Kc–phosphorylated C-rad as T564-phosphorylated C-rad.   In this study, we found that the T564 phosphorylation of radixin markedly suppressed its head-to-tail association. This suggests that the T564-phosphorylation of radixin (and probably also the phosphorylation of ezrin T567 and moesin T558) keeps them open and active.

CREB5 (Cyclic AMP-responsive element-binding protein 5) represses the expression of RDX by transcriptional regulation (indirect).
  Evidence (PMID 21132541; Homo sapiens, bladder transitional cell carcinoma cell): Our result verified CREB5 biological regulation module in the upstream of frontal cortex of HIVE-control patients (MAPKAPK3 activation; DGKG, LY96, TNFRSF11B inhibition) and downstream (ATP6V0E1, CFB, DGKG, MX1, TGFBR3 activation; LGALS3BP, RASGRP3, RDX, STAT1 inhibition),

ROCK1 (Rho-associated protein kinase 1) acts, with unknown effect, on RDX by phosphorylation at Thr573 (RQIRQGNtKQRIDEF).
  Evidence (PMID 9456324; in vitro): A peak of the phosphopeptide, in which only T573 was phosphorylated, was not detected. Quantitative analyses revealed that _100% of T564, but at most _40% of T573, was phosphorylated when C-rad was incubated with Rho-Kc for 1 h. Then we concluded that the major and primary phosphorylation site of radixin by Rho-kinase was T564 and referred to the Rho-Kc–phosphorylated C-rad as T564-phosphorylated C-rad.